N-Glycan biosynthesis - Homo sapiens (human)
KEGG pathway hsa00510
Organism: Homo sapiens (human) (Eukaryotes > Animals > Mammals > Primates)
Class: Metabolism > Glycan biosynthesis and metabolism

N-glycans or asparagine-linked glycans are major constituents of glycoproteins in eukaryotes. N-glycans are covalently attached to asparagine with the consensus sequence of Asn-X-Ser/Thr by an N-glycosidic bond, GlcNAc b1- Asn. Biosynthesis of N-glycans begins on the cytoplasmic face of the ER membrane with the transferase reaction of UDP-GlcNAc and the lipid-like precursor P-Dol (dolichol phosphate) to generate GlcNAc a1- PP-Dol. After sequential addition of monosaccharides by ALG glycosyltransferases, the N-glycan precursor is attached by the OST (oligosaccharyltransferase) complex to the polypeptide chain that is being synthesized and translocated through the ER membrane. The protein-bound N-glycan precursor is subsequently trimmed, extended, and modified in the ER and Golgi by a complex series of reactions catalyzed by membrane-bound glycosidases and glycosyltransferases. N-glycans thus synthesized are classified into three types: high-mannose type, complex type, and hybrid type. Defects in N-glycan biosynthesis lead to a variety of human diseases known as congenital disorders of glycosylation.

[N-glycan precursor biosynthesis (module M00055, complete in this genome)]
1. Dolichyl phosphate => N-Acetyl-D-glucosaminyldiphosphodolichol. UDP-N-acetyl-alpha-D-glucosamine + Dolichyl phosphate <=> UMP + N-Acetyl-D-glucosaminyldiphosphodolichol (R05969, EC 2.7.8.15). Catalysed by UDP-N-acetylglucosamine--dolichyl-phosphate N-acetylglucosaminephosphotransferase: DPAGT1 (1798).
2. N-Acetyl-D-glucosaminyldiphosphodolichol => N,N'-Chitobiosyldiphosphodolichol. UDP-N-acetyl-D-glucosamine + N-Acetyl-D-glucosaminyldiphosphodolichol <=> UDP + N,N'-Chitobiosyldiphosphodolichol (R05970, EC 2.4.1.141). Catalysed by beta-1,4-N-acetylglucosaminyltransferase: ALG13 (79868); beta-1,4-N-acetylglucosaminyltransferase: ALG14 (199857).
3. N,N'-Chitobiosyldiphosphodolichol => (GlcNAc)2 (Man)1 (PP-Dol)1. GDP-D-mannose + N,N'-Chitobiosyldiphosphodolichol <=> GDP + G00003 (R05972, EC 2.4.1.142). Catalysed by beta-1,4-mannosyltransferase: ALG1 (56052).
4. (GlcNAc)2 (Man)1 (PP-Dol)1 => (GlcNAc)2 (Man)2 (PP-Dol)1. GDP-D-mannose + G00003 <=> GDP + G00004 (R05973, EC 2.4.1.132). Catalysed by alpha-1,3/alpha-1,6-mannosyltransferase: ALG2 (85365).
5. (GlcNAc)2 (Man)2 (PP-Dol)1 => (GlcNAc)2 (Man)3 (PP-Dol)1. GDP-D-mannose + G00004 <=> GDP + G00005 (R06238, EC 2.4.1.257). Catalysed by alpha-1,3/alpha-1,6-mannosyltransferase: ALG2.
6. (GlcNAc)2 (Man)3 (PP-Dol)1 => (GlcNAc)2 (Man)4 (PP-Dol)1. G00005 + GDP-D-mannose <=> G10526 + GDP (R06127, EC 2.4.1.131). Catalysed by alpha-1,2-mannosyltransferase: ALG11 (440138).
7. (GlcNAc)2 (Man)4 (PP-Dol)1 => (GlcNAc)2 (Man)5 (PP-Dol)1. G10526 + GDP-D-mannose <=> G00006 + GDP (R06128, EC 2.4.1.131). Catalysed by alpha-1,2-mannosyltransferase: ALG11.
8. (GlcNAc)2 (Man)5 (PP-Dol)1 => (GlcNAc)2 (Man)6 (PP-Dol)1. Dolichyl phosphate D-mannose + G00006 <=> Dolichyl phosphate + G10595 (R06258, EC 2.4.1.258). Catalysed by alpha-1,3-mannosyltransferase: ALG3 (10195).
9. (GlcNAc)2 (Man)6 (PP-Dol)1 => (GlcNAc)2 (Man)7 (PP-Dol)1. Dolichyl phosphate D-mannose + G10595 <=> Dolichyl phosphate + G10596 (R06259, EC 2.4.1.259). Catalysed by alpha-1,2-mannosyltransferase: ALG9 (79796).
10. (GlcNAc)2 (Man)7 (PP-Dol)1 => (GlcNAc)2 (Man)8 (PP-Dol)1. Dolichyl phosphate D-mannose + G10596 <=> Dolichyl phosphate + G10597 (R06260, EC 2.4.1.260). Catalysed by alpha-1,6-mannosyltransferase: ALG12 (79087).
11. (GlcNAc)2 (Man)8 (PP-Dol)1 => (GlcNAc)2 (Man)9 (PP-Dol)1. Dolichyl phosphate D-mannose + G10597 <=> Dolichyl phosphate + G00007 (R06261, EC 2.4.1.261). Catalysed by alpha-1,2-mannosyltransferase: ALG9.
12. From the substrate of step 1: Dolichyl phosphate => Dolichyl beta-D-glucosyl phosphate. UDP-glucose + Dolichyl phosphate <=> UDP + Dolichyl beta-D-glucosyl phosphate (R01005, EC 2.4.1.117). Catalysed by dolichyl-phosphate beta-glucosyltransferase: ALG5 (29880).
13. Dolichyl beta-D-glucosyl phosphate + (GlcNAc)2 (Man)9 (PP-Dol)1 => (Glc)1 (GlcNAc)2 (Man)9 (PP-Dol)1. Dolichyl D-glucosyl phosphate + G00007 <=> Dolichyl phosphate + G10598 (R06262, EC 2.4.1.267). Catalysed by alpha-1,3-glucosyltransferase: ALG6 (29929).
14. (Glc)1 (GlcNAc)2 (Man)9 (PP-Dol)1 => (Glc)2 (GlcNAc)2 (Man)9 (PP-Dol)1. Dolichyl D-glucosyl phosphate + G10598 <=> Dolichyl phosphate + G10599 (R06263, EC 2.4.1.265). Catalysed by alpha-1,3-glucosyltransferase: ALG8 (79053).
15. (Glc)2 (GlcNAc)2 (Man)9 (PP-Dol)1 => (Glc)3 (GlcNAc)2 (Man)9 (PP-Dol)1. Dolichyl D-glucosyl phosphate + G10599 <=> Dolichyl phosphate + G00008 (R06264, EC 2.4.1.256). Catalysed by alpha-1,2-glucosyltransferase: ALG10B (144245), ALG10 (84920).

[N-glycan biosynthesis, complex type (module M00075, complete in this genome)]
1. (GlcNAc)3 (Man)5 (Asn)1 => (GlcNAc)3 (Man)3 (Asn)1. G00013 + 2 H2O <=> G00014 + 2 alpha-D-Mannose (R05984, EC 3.2.1.114). Catalysed by alpha-mannosidase II: MAN2A2 (4122), MAN2A1 (4124).
2. (GlcNAc)3 (Man)3 (Asn)1 => (GlcNAc)4 (Man)3 (Asn)1. UDP-N-acetyl-D-glucosamine + G00014 <=> UDP + G00015 (R05985, EC 2.4.1.143). Catalysed by alpha-1,6-mannosyl-glycoprotein beta-1,2-N-acetylglucosaminyltransferase: MGAT2 (4247).
3. (GlcNAc)4 (Man)3 (Asn)1 => (GlcNAc)5 (Man)3 (Asn)1. UDP-N-acetyl-D-glucosamine + G00015 <=> UDP + G00019 (R05986, EC 2.4.1.144). Catalysed by beta-1,4-mannosyl-glycoprotein beta-1,4-N-acetylglucosaminyltransferase: MGAT3 (4248).
4. From the product of step 2: (GlcNAc)4 (Man)3 (Asn)1 => (GlcNAc)5 (Man)3 (Asn)1. UDP-N-acetyl-D-glucosamine + G00015 <=> UDP + G00020 (R05987, EC 2.4.1.145). Catalysed by alpha-1,3-mannosylglycoprotein beta-1,4-N-acetylglucosaminyltransferase A/B: MGAT4B (11282), MGAT4A (11320), MGAT4D (152586).
5. (GlcNAc)5 (Man)3 (Asn)1 => (GlcNAc)6 (Man)3 (Asn)1. UDP-N-acetyl-D-glucosamine + G00020 <=> UDP + G00021 (R05991, EC 2.4.1.155). Catalysed by alpha-1,3(6)-mannosylglycoprotein beta-1,6-N-acetyl-glucosaminyltransferase: MGAT5 (4249); mannosyl alpha-1,6-glycoprotein beta-1,6-N-acetyl-glucosaminyltransferase, isozyme B: MGAT5B (146664).
6. (GlcNAc)6 (Man)3 (Asn)1 => (GlcNAc)7 (Man)3 (Asn)1. UDP-N-acetyl-D-glucosamine + G00021 <=> UDP + G00022 (R05992, EC 2.4.1.201). Catalysed by alpha-1,3-mannosylglycoprotein beta-1,4-N-acetylglucosaminyltransferase C: MGAT4C (25834).
7. From the product of step 2: (GlcNAc)4 (Man)3 (Asn)1 => Core fucose. GDP-L-fucose + G00015 <=> GDP + Core fucose (R05988, EC 2.4.1.68). Catalysed by glycoprotein 6-alpha-L-fucosyltransferase: FUT8 (2530).
8. Core fucose => (Gal)2 (GlcNAc)4 (LFuc)1 (Man)3 (Asn)1. 2 UDP-D-galactose + Core fucose <=> 2 UDP + G00017 (R05989, EC 2.4.1.38). Catalysed by beta-1,4-galactosyltransferase 1: B4GALT1 (2683); beta-1,4-galactosyltransferase 2: B4GALT2 (8704); beta-1,4-galactosyltransferase 3: B4GALT3 (8703).
9. (Gal)2 (GlcNAc)4 (LFuc)1 (Man)3 (Asn)1 => DS 3. 2 CMP-N-acetylneuraminate + G00017 <=> 2 CMP + DS 3 (R05990, EC 2.4.3.1). Catalysed by beta-galactoside alpha-2,6-sialyltransferase (sialyltransferase 1): ST6GAL1 (6480).

[N-glycan precursor trimming (module M00073, complete in this genome)]
1. (Glc)3 (GlcNAc)2 (Man)9 (Asn)1 => (Glc)2 (GlcNAc)2 (Man)9 (Asn)1. H2O + G00009 <=> beta-D-Glucose + G00171 (R05979, EC 3.2.1.106). Catalysed by mannosyl-oligosaccharide glucosidase: MOGS (7841).
2. (Glc)2 (GlcNAc)2 (Man)9 (Asn)1 => (Glc)1 (GlcNAc)2 (Man)9 (Asn)1. H2O + G00171 <=> D-Glucose + G00010 (R05980, EC 3.2.1.207). Catalysed by mannosyl-oligosaccharide alpha-1,3-glucosidase: GANAB (23193).
3. (Glc)1 (GlcNAc)2 (Man)9 (Asn)1 => (GlcNAc)2 (Man)9 (Asn)1. H2O + G00010 <=> D-Glucose + G00011 (R05981, EC 3.2.1.207). Catalysed by mannosyl-oligosaccharide alpha-1,3-glucosidase: GANAB.
4. (GlcNAc)2 (Man)9 (Asn)1 => (GlcNAc)2 (Man)8 (Asn)1. H2O + G00011 <=> D-Mannose + G10694 (R06722, EC 3.2.1.209). Catalysed by endoplasmic reticulum Man9GlcNAc2 1,2-alpha-mannosidase: MAN1B1 (11253).
5. (GlcNAc)2 (Man)8 (Asn)1 => (GlcNAc)2 (Man)5 (Asn)1. G10694 + 3 H2O <=> G00012 + 3 D-Mannose (R12479, EC 3.2.1.113). Catalysed by mannosyl-oligosaccharide alpha-1,2-mannosidase: MAN1A2 (10905), MAN1B1, MAN1A1 (4121), MAN1C1 (57134).

[Further reactions]
- (Glc)3 (GlcNAc)2 (Man)9 (PP-Dol)1 + Protein asparagine => Dolichyl diphosphate + (Glc)3 (GlcNAc)2 (Man)9 (Asn)1. Protein asparagine + G00008 <=> Dolichyl diphosphate + G00009 (R05976, EC 2.4.99.18). Catalysed by dolichyl-diphosphooligosaccharide---protein glycosyltransferase subunit 4: OST4 (100128731); dolichyl-diphosphooligosaccharide---protein glycosyltransferase: STT3B (201595), STT3A (3703); dolichyl-diphosphooligosaccharide---protein glycosyltransferase subunit 1 (ribophorin I): RPN1 (6184); dolichyl-diphosphooligosaccharide---protein glycosyltransferase subunit 2 (ribophorin II): RPN2 (6185); dolichyl-diphosphooligosaccharide---protein glycosyltransferase subunit DAD1/OST2: DAD1 (1603); dolichyl-diphosphooligosaccharide---protein glycosyltransferase subunit 3/6: TUSC3 (7991); dolichyl-diphosphooligosaccharide---protein glycosyltransferase subunit DDOST/WBP1: DDOST (1650); dolichyl-diphosphooligosaccharide---protein glycosyltransferase subunit MAGT1/TUSC3: TUSC3 (7991), MAGT1 (84061); oligosaccharyltransferase complex subunit OSTC: OSTC (58505), OSTCP2 (646567); transmembrane protein 258: TMEM258 (746); dolichyl-diphosphooligosaccharide--protein glycosyltransferase subunit KCP2: KRTCAP2 (200185).
- Dolichol => Dolichyl phosphate. CTP + Dolichol <=> CDP + Dolichyl phosphate (R01018, EC 2.7.1.108). Catalysed by dolichol kinase: DOLK (22845).
- GDP-mannose + Dolichyl phosphate => Dolichyl phosphate D-mannose. GDP-mannose + Dolichyl phosphate <=> GDP + Dolichyl phosphate D-mannose (R01009, EC 2.4.1.83). Catalysed by dolichol-phosphate mannosyltransferase: DPM1 (8813); dolichol phosphate-mannose biosynthesis regulatory protein: DPM2 (8818); dolichol-phosphate mannosyltransferase subunit 3: DPM3 (54344).
- (GlcNAc)2 (Man)5 (Asn)1 => (GlcNAc)3 (Man)5 (Asn)1. UDP-N-acetyl-D-glucosamine + G00012 <=> UDP + G00013 (R05983, EC 2.4.1.101). Catalysed by alpha-1,3-mannosyl-glycoprotein beta-1,2-N-acetylglucosaminyltransferase: MGAT1 (4245).
- Dolichyl diphosphate => Dolichyl phosphate. Dolichyl diphosphate + H2O <=> Dolichyl phosphate + Orthophosphate (R01004, EC 3.6.1.43). Catalysed by dolichyldiphosphatase: DOLPP1 (57171).
- Polyprenol => Dolichol. Dolichol + NADP+ <=> Polyprenol + NADPH + H+ (R12299, EC 1.3.1.94). Catalysed by 3-oxo-5-alpha-steroid 4-dehydrogenase 3 / polyprenol reductase: SRD5A3 (79644).
- Polyprenol => ditrans,polycis-Polyprenal. Polyprenol + NAD+ <=> ditrans,polycis-Polyprenal + NADH + H+ (R13402, EC 1.1.1.441). Catalysed by polyprenol dehydrogenase [NAD(P)H]: DHRSX (207063).
- ditrans,polycis-Polyprenal => Dolichal. Dolichal + NADP+ <=> ditrans,polycis-Polyprenal + NADPH + H+ (R13444, EC 1.3.1.94). Catalysed by 3-oxo-5-alpha-steroid 4-dehydrogenase 3 / polyprenol reductase: SRD5A3.
- Dolichal => Dolichol. Dolichol + NADP+ <=> Dolichal + NADPH + H+ (R13403, EC 1.1.1.441). Catalysed by polyprenol dehydrogenase [NAD(P)H]: DHRSX.

[Interactions and regulation]
- MAN1B1 is linked to MAN1A2/MAN1A1/MAN1C1 (relation type not given).
- MAN1A2/MAN1A1/MAN1C1 is linked to MGAT1 (relation type not given).

[Other genes on the map]
- ST6GAL2 (84620): ST6 beta-galactoside alpha-2,6-sialyltransferase 2 [K00779; EC 2.4.3.1]

[Compounds on the reference map, across all species]
GDP-mannose; Dolichyl phosphate; Dolichol; Dolichyl diphosphate; Dolichyl beta-D-glucosyl phosphate; Protein asparagine; Dolichyl phosphate D-mannose; Polyprenol; ditrans,polycis-Polyprenal; Dolichal; N-Acetyl-D-glucosaminyldiphosphodolichol; N,N'-Chitobiosyldiphosphodolichol; (GlcNAc)2 (Man)1 (PP-Dol)1; (GlcNAc)2 (Man)2 (PP-Dol)1; (GlcNAc)2 (Man)3 (PP-Dol)1; (GlcNAc)2 (Man)5 (PP-Dol)1; (GlcNAc)2 (Man)9 (PP-Dol)1; (Glc)3 (GlcNAc)2 (Man)9 (PP-Dol)1; (Glc)3 (GlcNAc)2 (Man)9 (Asn)1; (Glc)1 (GlcNAc)2 (Man)9 (Asn)1; (GlcNAc)2 (Man)9 (Asn)1; (GlcNAc)2 (Man)5 (Asn)1; (GlcNAc)3 (Man)5 (Asn)1; (GlcNAc)3 (Man)3 (Asn)1; (GlcNAc)4 (Man)3 (Asn)1; Core fucose; (Gal)2 (GlcNAc)4 (LFuc)1 (Man)3 (Asn)1; DS 3; (GlcNAc)5 (Man)3 (Asn)1; (GlcNAc)5 (Man)3 (Asn)1; (GlcNAc)6 (Man)3 (Asn)1; (GlcNAc)7 (Man)3 (Asn)1; (Glc)2 (GlcNAc)2 (Man)9 (Asn)1; (GlcNAc)2 (Man)4 (PP-Dol)1; (GlcNAc)2 (Man)6 (PP-Dol)1; (GlcNAc)2 (Man)7 (PP-Dol)1; (GlcNAc)2 (Man)8 (PP-Dol)1; (Glc)1 (GlcNAc)2 (Man)9 (PP-Dol)1; (Glc)2 (GlcNAc)2 (Man)9 (PP-Dol)1; (GlcNAc)2 (Man)8 (Asn)1

[Modules complete in this genome]
- N-glycan precursor biosynthesis (M00055)
- N-glycosylation by oligosaccharyltransferase (M00072)
- N-glycan precursor trimming (M00073)
- N-glycan biosynthesis, complex type (M00075)

[Network elements]
- N-Glycan precursor biosynthesis, ALG7 to ALG11 (N00653): P-Dol -- ALG7 >> (ALG13+ALG14) >> ALG1 >> ALG2 >> ALG11 -> G00006
- N-Glycan precursor biosynthesis, Glc-6P to Man-P-Dol (N00667): Glc-6P -- GPI >> MPI >> PMM1/2 >> GMPP >> DPM1/2/3 -> Man-P-Dol
- N-Glycan precursor biosynthesis, farnesy-PP to P-Dol (N00675): F-PP -- (DHDDS+NUS1) >> DHRSX >> SRD5A3 >> DOLK -> P-Dol
- N-Glycan precursor biosynthesis, ALG3 to ALG9 (N00680): G00006+Man-P-Dol -- ALG3 >> ALG9 >> ALG12 >> ALG9 -> G00007
- N-Glycan precursor biosynthesis, ALG6 to OST (N00681): G00007+Glc-P-Dol -- ALG6 >> ALG8 >> ALG10 >> (STT+OST) -> G00009
- N-Glycan precursor biosynthesis, P-Dol to Glc-P-Dol (N00682): UDP-Glc+P-Dol -- ALG5 -> Glc-P-Dol
- N-Glycan biosynthesis (N00820): G00009 -- MOGS >> GANAB >> MAN1 >> MGAT1 >> MAN2 >> MGAT2 >> FUT8 >> B4GALT >> ST6GAL -> G00018

[Related pathways]
- Fructose and mannose metabolism; Other glycan degradation; Various types of N-glycan biosynthesis; Mannose type O-glycan biosynthesis; Amino sugar and nucleotide sugar metabolism; Glycosaminoglycan biosynthesis - keratan sulfate; Glycosylphosphatidylinositol (GPI)-anchor biosynthesis; Terpenoid backbone biosynthesis

[References]
- Schutzbach JS. The role of the lipid matrix in the biosynthesis of dolichyl-linked oligosaccharides. Glycoconj J 14:175-82 (1997) PMID:9111134
- Oriol R et al. Common origin and evolution of glycosyltransferases using Dol-P-monosaccharides as donor substrate. Mol Biol Evol 19:1451-63 (2002) doi:10.1093/oxfordjournals.molbev.a004208
- Thiel C et al. A new type of congenital disorders of glycosylation (CDG-Ii) provides new insights into the early steps of dolichol-linked oligosaccharide biosynthesis. J Biol Chem 278:22498-505 (2003) doi:10.1074/jbc.M302850200
- Cipollo JF et al. The yeast ALG11 gene specifies addition of the terminal alpha 1,2-Man to the Man5GlcNAc2-PP-dolichol N-glycosylation intermediate formed on the cytosolic side of the endoplasmic reticulum. J Biol Chem 276:21828-40 (2001) doi:10.1074/jbc.M010896200
- Frank CG and Aebi M. ALG9 mannosyltransferase is involved in two different steps of lipid-linked oligosaccharide biosynthesis. Glycobiology 15:1156-63 (2005) doi:10.1093/glycob/cwj002
- O'Reilly MK et al. In vitro evidence for the dual function of Alg2 and Alg11: essential mannosyltransferases in N-linked glycoprotein biosynthesis. Biochemistry 45:9593-603 (2006) doi:10.1021/bi060878o
